Ptma (MGI:MGI:97803)
GO-CAM causal activity model. Organism: Mus musculus.

Annotated activities:
- Ptma has histone binding [PMID 20434447]
- Ptma has histone chaperone activity; part of chromatin organization [PMID 20434447]